Relations of Homo sapiens 5alpha-androstane-3,17-dione in HumanCyc, through Pathway Commons
These relations were computed from reaction records, so a cited paper may support only one of the underlying steps.

5alpha-androstane-3,17-dione is produced from 17beta-hydroxy-5alpha-androstan-3-one; androsterone [PMID 7650035, 14643063].